RHEA:16169: glutamine synthetase

Enzyme classification: EC 6.3.1.2, glutamine synthetase
Equation: L-glutamate + NH4(+) + ATP = L-glutamine + ADP + phosphate + H(+)
Left side:
- L-glutamate [L-glutamate(1−)]: CHEBI:29985; formula C5H8NO4, charge -1; SMILES [NH3+][C@@H](CCC(=O)[O-])C(=O)[O-]
- NH4(+) [ammonium]: CHEBI:28938; formula H4N, charge 1; SMILES [NH4+]
- ATP [ATP(4−)]: CHEBI:30616; formula C10H12N5O13P3, charge -4; SMILES Nc1ncnc2c1ncn2[C@@H]1O[C@H](COP(=O)([O-])OP(=O)([O-])OP(=O)([O-])[O-])[C@@H](O)[C@H]1O
Right side:
- L-glutamine [L-glutamine zwitterion]: CHEBI:58359; formula C5H10N2O3, charge 0; SMILES NC(=O)CC[C@H]([NH3+])C(=O)[O-]
- ADP [ADP(3−)]: CHEBI:456216; formula C10H12N5O10P2, charge -3; SMILES Nc1ncnc2c1ncn2[C@@H]1O[C@H](COP(=O)([O-])OP(=O)([O-])[O-])[C@@H](O)[C@H]1O
- phosphate [hydrogenphosphate]: CHEBI:43474; formula HO4P, charge -2; SMILES O=P([O-])([O-])O
- H(+) [hydron]: CHEBI:15378; formula H, charge 1; SMILES [H+]
Reaction SMILES (left to right): [NH3+][C@@H](CCC(=O)[O-])C(=O)[O-].[H][N+]([H])([H])[H].NC1=NC=NC2=C1N=CN2[C@@H]1O[C@H](COP(=O)([O-])OP(=O)([O-])OP(=O)([O-])[O-])[C@@H](O)[C@H]1O>>NC(=O)CC[C@H]([NH3+])C(=O)[O-].NC1=NC=NC2=C1N=CN2[C@@H]1O[C@H](COP(=O)([O-])OP(=O)([O-])[O-])[C@@H](O)[C@H]1O.O=P([O-])([O-])O.[H+]
Status: approved, chemically balanced.
Gene Ontology function: GO:0004356 glutamine synthetase activity
Cross-references: EcoCyc GLUTAMINESYN-RXN; MetaCyc GLUTAMINESYN-RXN; Reactome R-HSA-70606.5; KEGG R00253

Enzymes curated in Swiss-Prot (176 proteins, 138 organisms):
- Arabidopsis thaliana (Mouse-ear cress): GLN2, Glutamine synthetase, chloroplastic/mitochondrial (Q43127; physiological direction left-to-right; experimental; PMID:15273293); GLN1-1, Glutamine synthetase cytosolic isozyme 1-1 (Q56WN1; physiological direction left-to-right; experimental; PMID:14757761); GLN1-5, Glutamine synthetase cytosolic isozyme 1-5 (Q8GXW5); GLN1-2, Glutamine synthetase cytosolic isozyme 1-2 (Q8LCE1); GLN1-4, Glutamine synthetase cytosolic isozyme 1-4 (Q9FMD9; experimental; PMID:14757761, PMID:16338958); GLN1-3, Glutamine synthetase cytosolic isozyme 1-3 (Q9LVI8; experimental; PMID:14757761)
- Archaeoglobus fulgidus (strain ATCC 49558 / DSM 4304 / JCM 9628 / NBRC 100126 / VC-16): glnA, Glutamine synthetase (O29313; experimental; PMID:11571143)
- Bacillus subtilis (strain 168): glnA, Glutamine synthetase (P12425; experimental; PMID:12139611, PMID:24158439)
- Drosophila melanogaster (Fruit fly): Gs1, Glutamine synthetase 1, mitochondrial (P20477; experimental; PMID:1969491, PMID:2897195, PMID:31941072, PMID:6190476); Gs2, Glutamine synthetase 2, cytoplasmic (P20478; experimental; PMID:1969491, PMID:2897195)
- Gallus gallus (Chicken): GLUL, Glutamine synthetase (P16580; experimental; PMID:19895308)
- Haloferax mediterranei (strain ATCC 33500 / DSM 1411 / JCM 8866 / NBRC 14739 / NCIMB 2177 / R-4) (Halobacterium mediterranei): glnA3, Glutamine synthetase 3 (I3R176; experimental; PMID:23069245)
- Homo sapiens (Human): GLUL, Glutamine synthetase (P15104; experimental; PMID:16267323, PMID:30158707, PMID:36289327)
- Methanocaldococcus jannaschii (strain ATCC 43067 / DSM 2661 / JAL-1 / JCM 10045 / NBRC 100440) (Methanococcus jannaschii): glnA, Glutamine synthetase (Q60182; experimental; PMID:11571143)
- Methanosarcina mazei (strain ATCC BAA-159 / DSM 3647 / Goe1 / Go1 / JCM 11833 / OCM 88) (Methanosarcina frisia): glnA1, Glutamine synthetase (Q8PY99; experimental; PMID:15752204)
- Mus musculus (Mouse): Glul, Glutamine synthetase (P15105; physiological direction left-to-right; experimental; PMID:39541460)
- Mycobacterium tuberculosis (strain ATCC 25618 / H37Rv): glnA2, Glutamine synthetase (P9WN37; by similarity); glnA1, Glutamine synthetase (P9WN39; experimental; PMID:7937767, PMID:19695264)
- Oryza sativa subsp. japonica (Rice): GLN1-2, Glutamine synthetase cytosolic isozyme 1-2 (P14654; physiological direction left-to-right; experimental; PMID:15574840); GLN2, Glutamine synthetase, chloroplastic (P14655; physiological direction left-to-right; by similarity); GLN1-1, Glutamine synthetase cytosolic isozyme 1-1 (P14656; physiological direction left-to-right; experimental; PMID:15574840); GLN1-3, Glutamine synthetase cytosolic isozyme 1-3 (Q4W8D0; physiological direction left-to-right; by similarity)
- Pseudomonas taetrolens: glnA, Glutamine synthetase (Q3V5W6; experimental; PMID:15388964, PMID:16495669)
- Rattus norvegicus (Rat): Glul, Glutamine synthetase (P09606; experimental; PMID:28323)
- Rhizobium meliloti (strain 1021) (Ensifer meliloti) (Sinorhizobium meliloti): glnT, Glutamine synthetase (O87393; experimental; PMID:8093245); glnA, Glutamine synthetase (Q59747; by similarity)
- Thermococcus kodakarensis (strain ATCC BAA-918 / JCM 12380 / KOD1) (Pyrococcus kodakaraensis (strain KOD1)): glnA, Glutamine synthetase (O08467; experimental; PMID:9172372)
- Thermus thermophilus (strain ATCC 27634 / DSM 579 / HB8): TTHA1329, Glutamine synthetase (Q5SIP0; experimental; PMID:15893507)
- Acanthamoeba polyphaga mimivirus (APMV): MIMI_R565, Putative glutamine synthetase (Q5UR44)
- Acidithiobacillus ferrooxidans (Thiobacillus ferrooxidans): glnA, Glutamine synthetase (P07804; by similarity)
- Acomys cahirinus (Cairo spiny mouse): GLUL, Glutamine synthetase (Q9QY94; by similarity)
- Agaricus bisporus (White button mushroom): glnA, Glutamine synthetase (O00088)
- Alnus glutinosa (European alder) (Betula alnus var. glutinosa): GLN1, Glutamine synthetase (O04867)
- Amanita muscaria (Fly agaric) (Agaricus muscarius): GLN1, Glutamine synthetase (Q8X169)
- Aquifex aeolicus (strain VF5): glnA, Glutamine synthetase (O66514; by similarity)
- Aspergillus nidulans (strain FGSC A4 / ATCC 38163 / CBS 112.46 / NRRL 194 / M139) (Emericella nidulans): glnA, Glutamine synthetase (Q96V52)
- Azorhizobium caulinodans (strain ATCC 43989 / DSM 5975 / JCM 20966 / LMG 6465 / NBRC 14845 / NCIMB 13405 / ORS 571): glnA, Glutamine synthetase (P94126; by similarity)
- Azospirillum brasilense: glnA, Glutamine synthetase (P10583; by similarity)
- Azotobacter vinelandii: glnA, Glutamine synthetase (P22248; by similarity)
- Bacillus cereus: glnA, Glutamine synthetase (P19064; by similarity)
- Bacteroides fragilis (strain YCH46): glnA, Glutamine synthetase (P15623; curator inference)
- Bos taurus (Bovine): GLUL, Glutamine synthetase (P15103; by similarity)
- Bradyrhizobium diazoefficiens (strain JCM 10833 / BCRC 13528 / IAM 13628 / NBRC 14792 / USDA 110): glnII, Glutamine synthetase (P04772; by similarity); glnA, Glutamine synthetase (P05457; by similarity)
- Brassica napus (Rape): GLN2, Glutamine synthetase, chloroplastic (Q42624)
- Butyrivibrio fibrisolvens: glnA, Glutamine synthetase (Q05650; by similarity)
- Caenorhabditis elegans: gln-2, Probable glutamine synthetase (P34497)
- Candida glabrata (strain ATCC 2001 / BCRC 20586 / JCM 3761 / NBRC 0622 / NRRL Y-65 / CBS 138) (Yeast) (Nakaseomyces glabratus): GLN1, Glutamine synthetase (Q6FMT6)
- Canis lupus familiaris (Dog) (Canis familiaris): GLUL, Glutamine synthetase (Q8HZM5; by similarity)
- Cereibacter sphaeroides (Rhodobacter sphaeroides): glnA, Glutamine synthetase (P43518; by similarity)
- Chlamydomonas reinhardtii (Chlamydomonas smithii): GLN1, Glutamine synthetase cytosolic isozyme (Q42688); GLN2, Glutamine synthetase, chloroplastic (Q42689)
- Clostridium saccharobutylicum: glnA, Glutamine synthetase (P10656; curator inference; PMID:1981087, PMID:2891680)
- Colletotrichum gloeosporioides (Anthracnose fungus) (Glomerella cingulata): GLN1, Glutamine synthetase (Q12613)
- Cricetulus griseus (Chinese hamster) (Cricetulus barabensis griseus): GLUL, Glutamine synthetase (P04773; by similarity)
- Cryptococcus deneoformans (strain B-3501A) (Cryptococcus neoformans var. neoformans serotype D): GLN1, Glutamine synthetase (P0CN85)
- Cryptococcus deneoformans (strain JEC21 / ATCC MYA-565) (Cryptococcus neoformans var. neoformans serotype D): GLN1, Glutamine synthetase (P0CN84)
- Daucus carota (Wild carrot): GLN1, Glutamine synthetase cytosolic isozyme (O22504); GLN2, Glutamine synthetase, chloroplastic (O22506)
- Debaryomyces hansenii (strain ATCC 36239 / CBS 767 / BCRC 21394 / JCM 1990 / NBRC 0083 / IGC 2968) (Yeast) (Torulaspora hansenii): GLN1, Glutamine synthetase (Q6B4U7)
- Dictyostelium discoideum (Social amoeba): glnA2, Type-1 glutamine synthetase 2 (P0C7B6); glnA3, Type-3 glutamine synthetase (Q54WR9); glnA1, Type-1 glutamine synthetase 1 (Q86B00)
- Dunaliella salina (Green alga) (Protococcus salinus): Glutamine synthetase (P11600)
- Emiliania huxleyi (Coccolithophore) (Pontosphaera huxleyi): Glutamine synthetase 2 isozyme (P81643; curator inference)
- Eremothecium gossypii (strain ATCC 10895 / CBS 109.51 / FGSC 9923 / NRRL Y-1056) (Yeast) (Ashbya gossypii): GLN1, Glutamine synthetase (Q75BT9)
- Escherichia coli (strain K12): glnA, Glutamine synthetase (P0A9C5; by similarity)
- Escherichia coli O157:H7: glnA, Glutamine synthetase (P0A9C7; by similarity)
- Escherichia coli O6:H1 (strain CFT073 / ATCC 700928 / UPEC): glnA, Glutamine synthetase (P0A9C6; by similarity)
- Frankia alni: glnII, Glutamine synthetase (P20805; by similarity); glnA, Glutamine synthetase (P46033; by similarity)
- Fusarium fujikuroi (Bakanae and foot rot disease fungus) (Gibberella fujikuroi): GLN1, Glutamine synthetase (Q9C2U9)
- Fusarium solani subsp. phaseoli (Nectria haematococca): GLN1, Glutamine synthetase (Q9UUN6)
- Glycine max (Soybean) (Glycine hispida): Glutamine synthetase cytosolic isozyme 2 (O82560); Glutamine synthetase cytosolic isozyme 1 (P24099)
- Haemophilus influenzae (strain ATCC 51907 / DSM 11121 / KW20 / Rd): glnA, Glutamine synthetase (P43794; by similarity)
- Halobacterium salinarum (strain ATCC 700922 / JCM 11081 / NRC-1) (Halobacterium halobium): glnA, Glutamine synthetase (Q9HNI2; by similarity)
- Haloferax volcanii (strain ATCC 29605 / DSM 3757 / JCM 8879 / NBRC 14742 / NCIMB 2012 / VKM B-1768 / DS2) (Halobacterium volcanii): glnA, Glutamine synthetase (P43386; by similarity)
- Hebeloma cylindrosporum: GLN1, Glutamine synthetase (Q96UV5)
- Helicobacter pylori (strain ATCC 700392 / 26695) (Campylobacter pylori): glnA, Glutamine synthetase (P94845; by similarity)
- Helicobacter pylori (strain J99 / ATCC 700824) (Campylobacter pylori J99): glnA, Glutamine synthetase (Q9ZLW5; by similarity)
- Hordeum vulgare (Barley): Glutamine synthetase leaf isozyme, chloroplastic (P13564); Glutamine synthetase (Q06378)
- Kluyveromyces lactis (strain ATCC 8585 / CBS 2359 / DSM 70799 / NBRC 1267 / NRRL Y-1140 / WM37) (Yeast) (Candida sphaerica): GLN1, Glutamine synthetase (Q874T6)
- Lactobacillus delbrueckii subsp. bulgaricus: glnA, Glutamine synthetase (P45627; by similarity)
- Lactococcus lactis subsp. lactis (strain IL1403) (Streptococcus lactis): glnA, Glutamine synthetase (Q9CDL9; by similarity)
- Lactuca sativa (Garden lettuce): Glutamine synthetase (P23712)
- Lotus japonicus (Lotus corniculatus var. japonicus): GLN1, Glutamine synthetase cytosolic isozyme (Q42899)
- Lupinus angustifolius (Narrow-leaved blue lupine): Glutamine synthetase nodule isozyme (P14636)
- Lupinus luteus (European yellow lupine): Glutamine synthetase nodule isozyme (P52782)
- Macaca fascicularis (Crab-eating macaque) (Cynomolgus monkey): GLUL, Glutamine synthetase (Q4R7U3; by similarity)
- Medicago sativa (Alfalfa): Glutamine synthetase cytosolic isozyme (P04078); GS1, Glutamine synthetase nodule isozyme (Q43785); GS2, Glutamine synthetase leaf isozyme, chloroplastic (Q9XQ94)
- Methanococcus maripaludis (strain DSM 14266 / JCM 13030 / NBRC 101832 / S2 / LL): glnA, Glutamine synthetase (O59648; by similarity)
- Methanococcus voltae: glnA, Glutamine synthetase (P21154; by similarity)
- Methanothermobacter thermautotrophicus (strain ATCC 29096 / DSM 1053 / JCM 10044 / NBRC 100330 / Delta H) (Methanobacterium thermoautotrophicum): glnA, Glutamine synthetase (O27612; by similarity)
- Methylococcus capsulatus (strain ATCC 33009 / NCIMB 11132 / Bath): glnA, Glutamine synthetase (P15124; by similarity)
- Microchaete diplosiphon (Fremyella diplosiphon): glnA, Glutamine synthetase (P33035; by similarity)
- Mycobacterium bovis (strain ATCC BAA-935 / AF2122/97): glnA1, Glutamine synthetase (P0A591; curator inference; PMID:24112767); glnA2, Glutamine synthetase (P64246; by similarity)
- Mycobacterium tuberculosis (strain CDC 1551 / Oshkosh): glnA2, Glutamine synthetase (P9WN36; by similarity); glnA1, Glutamine synthetase (P9WN38; by similarity)
- Mycolicibacterium smegmatis (strain ATCC 700084 / mc(2)155) (Mycobacterium smegmatis): glnA, Glutamine synthetase (A0R079; by similarity); glnA, Glutamine synthetase (A0R083; by similarity)
- Neisseria gonorrhoeae: glnA, Glutamine synthetase (P25821; by similarity)
- Neurospora crassa (strain ATCC 24698 / 74-OR23-1A / CBS 708.71 / DSM 1257 / FGSC 987): gln-1, Glutamine synthetase (Q86ZF9)
- Nicotiana plumbaginifolia (Leadwort-leaved tobacco) (Tex-Mex tobacco): Glutamine synthetase (P12424)
- Nostoc sp. (strain PCC 7120 / SAG 25.82 / UTEX 2576): glnA, Glutamine synthetase (P00964; by similarity)
- Panulirus argus (Caribbean spiny lobster) (Palinurus argus): Glutamine synthetase (Q04831; by similarity)
- Pasteurella multocida (strain Pm70): glnA, Glutamine synthetase (Q9CLP2; by similarity)
- Phaseolus vulgaris (Kidney bean) (French bean): Gln-gamma, Glutamine synthetase N-1 (P00965); Glutamine synthetase PR-1 (P04770); Glutamine synthetase PR-2 (P04771); Glutamine synthetase leaf isozyme, chloroplastic (P15102)
- Phormidium lapideum: Glutamine synthetase (P20479; by similarity)
- Picosynechococcus sp. (strain ATCC 27264 / PCC 7002 / PR-6) (Agmenellum quadruplicatum): glnA, Glutamine synthetase (P28605; by similarity)
- Pinus pinaster (Maritime pine): Probable glutamine synthetase leaf isozyme (P81107)
- Pinus sylvestris (Scotch pine): Glutamine synthetase cytosolic isozyme (P52783)
- Pisum sativum (Garden pea) (Lathyrus oleraceus): GS3A, Glutamine synthetase root isozyme A (P07694); GS2, Glutamine synthetase leaf isozyme, chloroplastic (P08281); GS1, Glutamine synthetase nodule isozyme (P08282); GS3B, Glutamine synthetase root isozyme B (Q43066)
- Proteus hauseri: glnA, Glutamine synthetase (P28786; by similarity)
- Pseudomonas aeruginosa (strain ATCC 15692 / DSM 22644 / CIP 104116 / JCM 14847 / LMG 12228 / 1C / PRS 101 / PAO1): glnA, Glutamine synthetase (Q9HU65; by similarity)
- Pyrococcus abyssi (strain GE5 / Orsay): glnA, Glutamine synthetase (Q9UY99; by similarity)
- Pyrococcus furiosus (strain ATCC 43587 / DSM 3638 / JCM 8422 / Vc1): glnA, Glutamine synthetase (Q05907; by similarity)
- Pyrococcus horikoshii (strain ATCC 700860 / DSM 12428 / JCM 9974 / NBRC 100139 / OT-3): glnA, Glutamine synthetase (O58097; by similarity)
- Pyrococcus woesei: glnA, Glutamine synthetase (P36687; by similarity)
- Rhizobium leguminosarum bv. phaseoli: glnT, Glutamine synthetase (P31592; by similarity); glnII, Glutamine synthetase (Q02154; by similarity)
- Rhizobium leguminosarum bv. viciae: glnA, Glutamine synthetase (P09826; by similarity)
- Rhizobium meliloti (Ensifer meliloti) (Sinorhizobium meliloti): glnII, Glutamine synthetase (P45626; by similarity)
- Rhodobacter capsulatus (Rhodopseudomonas capsulata): glnA, Glutamine synthetase (P13499; by similarity)
- Saccharolobus solfataricus (strain ATCC 35092 / DSM 1617 / JCM 11322 / P2) (Sulfolobus solfataricus): glnA, Glutamine synthetase (P23794)
- Saccharomyces cerevisiae (strain ATCC 204508 / S288c) (Baker's yeast): GLN1, Glutamine synthetase (P32288)
- Salmonella typhi: glnA, Glutamine synthetase (P0A1P7; by similarity)
- Salmonella typhimurium (strain LT2 / SGSC1412 / ATCC 700720): glnA, Glutamine synthetase (P0A1P6; curator inference; PMID:7727369)
- Schizosaccharomyces pombe (strain 972 / ATCC 24843) (Fission yeast): gln1, Glutamine synthetase (Q09179)
- Shigella flexneri: glnA, Glutamine synthetase (P0A9C8; by similarity)
- Squalus acanthias (Spiny dogfish): Glutamine synthetase, mitochondrial (P41320; by similarity)
- Staphylococcus aureus: glnA, Glutamine synthetase (P0A040; curator inference; PMID:9158760)
- Staphylococcus aureus (strain COL): glnA, Glutamine synthetase (Q5HGC3; by similarity)
- Staphylococcus aureus (strain MRSA252): glnA, Glutamine synthetase (Q6GHC6; by similarity)
- Staphylococcus aureus (strain MSSA476): glnA, Glutamine synthetase (Q6G9Q4; by similarity)
- Staphylococcus aureus (strain MW2): glnA, Glutamine synthetase (P0A039; by similarity)
- Staphylococcus aureus (strain Mu50 / ATCC 700699): glnA, Glutamine synthetase (P60890; by similarity)
- Staphylococcus aureus (strain N315): glnA, Glutamine synthetase (P99095; by similarity)
- Staphylococcus epidermidis (strain ATCC 12228 / FDA PCI 1200): glnA, Glutamine synthetase (Q8CSR8; by similarity)
- Staphylococcus epidermidis (strain ATCC 35984 / DSM 28319 / BCRC 17069 / CCUG 31568 / BM 3577 / RP62A): glnA, Glutamine synthetase (Q5HPN2; by similarity)
- Streptomyces coelicolor (strain ATCC BAA-471 / A3(2) / M145): glnA, Glutamine synthetase (P15106; by similarity)
- Streptomyces filamentosus (Streptomyces roseosporus): glnA, Glutamine synthetase (P77958; by similarity)
- Streptomyces hygroscopicus: glnB, Glutamine synthetase (P22878; by similarity)
- Streptomyces viridochromogenes: glnII, Glutamine synthetase (P19432; by similarity); glnA, Glutamine synthetase (Q05542; by similarity)
- Suillus bovinus (Jersey cow bolete) (Boletus bovinus): GLNA, Glutamine synthetase (Q8J1R3)
- Sulfolobus acidocaldarius (strain ATCC 33909 / DSM 639 / JCM 8929 / NBRC 15157 / NCIMB 11770): glnA, Glutamine synthetase (Q9HH09; curator inference; PMID:9865608)
- Sus scrofa (Pig): GLUL, Glutamine synthetase (P46410; by similarity)
- Synechocystis sp. (strain ATCC 27184 / PCC 6803 / Kazusa): glnA, Glutamine synthetase (P77961; curator inference; PMID:1973929)
- Thermotoga maritima (strain ATCC 43589 / DSM 3109 / JCM 10099 / NBRC 100826 / MSB8): glnA, Glutamine synthetase (P36205; curator inference; PMID:1348781)
- Trichodesmium thiebautii: glnA, Glutamine synthetase (P51120; by similarity)
- Tuber borchii (White truffle): GLN1, Glutamine synthetase (Q86ZU6)
- Vibrio alginolyticus: glnA, Glutamine synthetase (P19904; by similarity)
- Vibrio cholerae serotype O1 (strain ATCC 39315 / El Tor Inaba N16961): glnAv, Glutamine synthetase (Q9KNJ2; by similarity)
- Vigna aconitifolia (Moth bean) (Phaseolus aconitifolius): Glutamine synthetase nodule isozyme (P32289)
- Vitis sp. (Grape): Glutamine synthetase (P85087; by similarity)
- Vitis vinifera (Grape): GS1-1, Glutamine synthetase cytosolic isozyme 1 (P51118); GS1-2, Glutamine synthetase cytosolic isozyme 2 (P51119)
- Xenopus laevis (African clawed frog): glul, Glutamine synthetase (P51121; by similarity)
- Yarrowia lipolytica (strain CLIB 122 / E 150) (Yeast) (Candida lipolytica): GLN1, Glutamine synthetase (Q6C3E0)
- Zea mays (Maize): GLN2, Glutamine synthetase, chloroplastic (P25462); GLN6, Glutamine synthetase root isozyme 1 (P38559); GLN2, Glutamine synthetase root isozyme 2 (P38560); GLN4, Glutamine synthetase root isozyme 3 (P38561); GLN5, Glutamine synthetase root isozyme 4 (P38562); GS1-5, Glutamine synthetase root isozyme 5 (P38563)

Literature: PMID:14757761, PMID:15574840, PMID:28323, PMID:9865608, PMID:19895308, PMID:19695264, PMID:1973929, PMID:24158439, PMID:30158707
